Receptor: FGF2
Organism: Homo sapiens
Protein name: Fibroblast growth factor 2

Ligands in cell-cell communication lists:
1. FGFR2 (Fibroblast growth factor receptor 2): listed by HPMR (via LIANA); most lists have ligand and receptor the other way round
2. FGFR3 (Fibroblast growth factor receptor 3): listed by HPMR (via LIANA); most lists have ligand and receptor the other way round